Pathway: dTTP biosynthesis
Organism: Aster yellows witches'-broom phytoplasma (strain AYWB)

Class: Pyrimidine metabolism

Member: Thymidylate synthase, gene thyA (AYWB_430), UniProt Q2NJ46, EC 2.1.1.45
  dUMP + (6R)-5,10-methylene-5,6,7,8-tetrahydrofolate = 7,8-dihydrofolate + dTMP [RHEA:12104]
  Location: Cytoplasm
  Evidence for the pathway: by sequence model
